# Purkinje fiber cells
Organism: Homo sapiens
Source: PanglaoDB, cell type

Members (5):
B3GAT1, GJA5, GJC1, KCNK3, NEFM